Organism: Vibrio parahaemolyticus RIMD 2210633
Source: CollecTF

Repressed targets (1):
- VP_RS09085 (VP1865), integron integrase: site ACCTGTATAAATAAACAGAC at NC_004603.1:1948251-1948270, EMSA, Multiple sequence alignment (MSA), PSSM site search, qRT-PCR [RNA], PMID 21529368

Regulon: LexA regulon
Regulator gene: Q87KN2, transcriptional repressor LexA
